EC 1.14.13.32, albendazole monooxygenase (SABIO-RK enzyme)
Other names: albendazole,NADPH:oxygen oxidoreductase (sulfoxide-forming); albendazole oxidase; albendazole sulfoxidase
Class: Oxidoreductases > Acting on paired donors with incorporation of molecular oxygen > With NADH or NADPH as one donor, and incorporation of one atom of oxygen

Reactions measured:
- H+ + NADPH + O2 + Albendazole <-> H2O + NADP+ + Albendazole S-oxide